# TSR3
Organism: Homo sapiens
Identifier: Q9UJK0
Protein name: 18S rRNA aminocarboxypropyltransferase

Regulation collected from pathway and interaction resources:
- STAT6 (Signal transducer and activator of transcription 6) regulates transcription of TSR3 [PAZAR; PMID 21828071]

Intercellular roles and location: intracellular, transmembrane